Pathway figure: Structural and Functional Properties of Activator Protein-1 in Cancer and Inflammation
Paper: Structural and Functional Properties of Activator Protein-1 in Cancer and Inflammation. Pritam Bhagwan Bhosale, et al. Evid Based Complement Alternat Med. 2022;2022:9797929. PMC9162854, F2
Automatic matches of the figure's words to Homo sapiens gene names (unchecked): NFKB1, MAPK8, MAPK9, MAPK10, EPHB2, MAPK1, MAPK3, CRK, MAPK14, AIMP2, GRAP2, AHSA1, POLDIP2, MAPK11, MAPK12, MAPK13, FOS, FOSB, JUN, JUNB, JUND

Caption: Illustration of the NF-κB pathway in AP-1. NF-κB is an inducible transcription factor that activates various genes and thereby regulates the inflammatory process.
